An enzyme

This enzyme is Deleted entry.
EC 3.4.21.56
Class: Hydrolases > Acting on peptide bonds (peptidases) > Serine endopeptidases

Comment
  Deleted entry: euphorbain. Now considered EC 3.4.21.25, cucumisin

History
  EC 3.4.21.56 created 1972 as EC 3.4.99.7, transferred 1989 to EC 3.4.21.56, deleted 1992
